Regulation of NF-kappa B signaling

Organism: Homo sapiens
Source: Reactome R-HSA-9758274

Parent pathway: TAK1-dependent IKK and NF-kappa-B activation

Nuclear factor kappa B (NF-kappa-B, NF-κB) is activated by a diverse range of stimuli including cytokines, ligands of pattern-recognition receptors (PRRs) such as Toll-like receptors (TLRs) in myeloid cells, antigen-activated TCR in T-cells and by DNA damage (reviewed in Yu H et al. 2020; Zhang T et al. 2021). NF-kappa-B regulates the transcription of genes that are involved in immune and inflammatory responses, cell cycle, cell proliferation and apoptosis (Bhatt D & Ghosh S 2014; Liu T et al. 2017; Yu H et al. 2020). In unstimulated cells, NF-κB is sequestered in the cytosol through interactions with a class of inhibitor proteins, called NF-κB inhibitors (IkBs, such as NFKBIA or NFKBIB) (Jacobs MD & Harrison SC 1998). IkBs mask the nuclear localization signal (NLS) of NF-κB preventing its nuclear translocation (Cervantes CF et al. 2011). A key event in NF-κB activation involves phosphorylation of IkBs by the IκB kinase (IKK) complex which consists of CHUK, IKBKB and IKBKG subunits (Israël A 2010). The activated NF-κB signaling is tightly controlled at multiple levels (Dorrington MG & Fraser IDC 2019; Prescott JA et al. 2021). Dysregulated NF-κB activity can cause tissue damage associated with inflammatory diseases and is also linked to tumorigenesis (Aggarwal BB & Sung B 2011; Liu T et al.2017; Barnabei L et al. 2021). The regulation of NF-κB is cell-type-, context- , and stimulus-dependent and is crucial for orchestrating specific cellular responses (Mussbacher M et al. 2019).
This Reactome module describes several molecular mechanisms that regulate TLR-mediated NF-κB signaling at the level of the IKK signaling complex.
Evidence (PubMed): 34977871, 29158945, 22586649, 21094161, 24611065, 31024544, 9865693, 34434197, 30778349, 20300203, 34269817, 32958760

Steps, following the curated links (steps without a link are placed after those that make their inputs), forming a cycle whose starting point here is arbitrary:

(1) USP14 deubiquitinates NLRC5
NLRC5 functions as negative regulator of the NF-kappa B signaling pathway by targeting the I-kappa-B-kinase (IKK) complex (Cui J et al. 2010). The IKK complex consists of two catalytic subunits, IKBKA (KKα or CHUK) and IKBKB (IKKβ), associated with a regulatory subunit IKBKG (NEMO). NLRC5 directly binds to CHUK and IKBKB inhibiting their phosphorylation and interaction with IKBKG (Cui J et al. 2010). The dynamics of NLRC5 interaction with IKBKB/CHUK is regulated by TRAF2 or TRAF6-dependent K63-linked polyubiquitination of NLRC5 at K1178 (Meng Q et al. 2015). The ubiquitinated NLRC5 (K63-polyUb-NLRC5) showed lower ability to interact with IKBKB/CHUK thereby resulting in a decreased inhibitory function of NLRC5. Ubiquitin-specific protease 14 (USP14) was found to remove the polyUb chains from NLRC5 and thereby enhanced the NLRC5-mediated inhibition of NF-kB signaling (Meng Q et al. 2015).
Reaction: H2O + K63polyUb-NLRC5 => NLRC5 + 3 ubiquitin
Compartment: cytosol
Enzyme or catalyst: USP14, K63-linked deubiquitinase activity
Where:
  K63polyUb-NLRC5: with ubiquitinylated lysine at 1178
  ubiquitin = any of RPS27A(1-76), UBA52(1-76), UBB(1-76), UBB(77-152), UBB(153-228), UBC(1-76), UBC(77-152), UBC(153-228), UBC(229-304), UBC(305-380), UBC(381-456), UBC(457-532), UBC(533-608), UBC(609-684)
Evidence (PubMed): 20434986, 26620909
Followed by: step 2

(2) NLRC5 binds IKBKB and CHUK
The I-kappa-B-kinase (IKK) complex, a key regulator of the nuclear factor kappa B (NF-kB) signaling pathway, consists of two catalytic subunits, IKBKA (KKα or CHUK) and IKBKB (IKKβ), associated with a regulatory subunit IKBKG (NEMO). The IKK complex is responsible for the phosphorylation of inhibitors of NF-kB (IkBs), such as NFKBIA or NFKBIB. Once phosphorylated, IkB undergoes ubiquitin-mediated degradation, releasing the transcription factor NF-kB thereby allowing translocation of NF-kB to the nucleus to regulate gene expression (Oeckinghaus A and Ghosh S 2009). NOD-like receptor C5 (NLRC5), the transcriptional activator of genes coding for MHC-I, has been implicated in the regulation of inflammatory pathways and IFN-dependent antiviral defense (Benko S et al. 2010; Cui J et al. 2010). Overexpression of NLRC5 inhibited NFkB-luciferase reporter activity in human embryonic kidney 293T (HEK293T) cells treated with interleukin (IL)-1β, TNF-α or toll-like receptor (TLR) agonists such as bacterial LPS (TLR4 ligand) or R848 (TLR7/8 ligand) (Cui J et al. 2010). Similar findings were obtained with human monocytic THP-1 cells and murine embryonic fibroblasts (MEFs) (Cui J et al. 2010). Further, NLRC5 deficiency resulted in enhanced phosphorylation of IKBKB, CHUK, and increased expression of NF-kB-responsive cytokines (such as TNF-α and IL-6), in LPS-stimulated THP-1 and mouse macrophage RAW264.7 cells (Cui J et al. 2010). NLRC5 deficiency enhanced NF‐kB activation in mouse cells in response to TLR3, TLR4, TLR7, TLR9 ligands (Tong Y et al. 2012) and TLR2 ligand (Wang M et al. 2019). Knockdown of NLRC5 also enhanced cytokine response and antiviral immunity in vesicular stomatitis virus (VSV)-treated primary human monocytes, primary murine macrophages and RAW264.7 cells. Studies with NLRC5-deficient mice confirmed the regulatory role of NLRC5 in the induction of NF-kB and type I interferon in response to LPS or VSV infection (Tong Y et al. 2012). Moreover, NLRC5 co-immunoprecipitated with IKBKA (CHUK) and IKBKB subunits, but not with IKBKG, upon co-expression of tagged proteins in HEK293T cells (Cui J et al. 2010). Mutagenesis analysis revealed that human NLRC5 targets the amino-terminal kinase domain (KD) of IKBKB. Fractionation of RAW264.7 cells extracts on a size-exclusion column followed by immunoblotting analysis showed that both CHUK:IKBKB:IKBKG and CHUK:IKBKB:NLRC5 complexes co-exist in unstimulated cells suggesting that NLRC5 inhibits the interaction between IKBKG (NEMO) and IKBKB/CHUK (Cui J et al. 2010). The dynamics of NLRC5 interaction with IKBKB/CHUK upon stimulation is regulated by TRAF2/TRAF6-dependent ubiquitination of NLRC5 (Meng Q et al. 2015). These data suggest that NLRC5 negatively regulates NF-kappa-B activation via targeting IKBKB and CHUK.
Reaction: CHUK [cytosol] + NLRC5 [cytosol] + IKBKB [cytosol] => CHUK:IKBKB:NLRC5 [endoplasmic reticulum membrane]
Activated by: USP14 [cytosol]
Inhibitors (-): K63polyUb-NLRC5 [cytosol]
Where:
  CHUK:IKBKB:NLRC5 = complex of CHUK, NLRC5, IKBKB
Evidence (PubMed): 30945291, 20066092, 22473004, 20434986, 26620909, 20610642
Followed by: step 3

(3) TRAF2,6 ubiquitinates NLRC5
NOD-like receptor C5 (NLRC5) functions as negative regulator of the NF-kappa B signaling pathway by targeting the I-kappa-B-kinase (IKK) complex (Cui J et al. 2010). The IKK complex consists of two catalytic subunits, IKBKA (KKα or CHUK) and IKBKB (IKKβ), associated with a regulatory subunit IKBKG (NEMO). NLRC5 directly binds to CHUK and IKBKB inhibiting their phosphorylation and interaction with IKBKG (Cui J et al. 2010). The dynamics of NLRC5 interaction with IKBKB/CHUK is regulated by TRAF2 or TRAF6-dependent ubiquitination of NLRC5 (Meng Q et al. 2015). Active TRAF2/6 catalyzed K63-linked polyubiquitination of NLRC5 at K1178 in human and mouse cells in response to LPS stimulation. The ubiquitinated NLRC5 (K63-polyUb-NLRC5) blocked NLRC5 interaction with IKBKB/CHUK thereby resulting in a decreased inhibitory function of NLRC5. The TRAF2/TRAF6-mediated ubiquitination of NLRC5 was reversely regulated by USP14 (Meng Q et al. 2015).
Reaction: CHUK:IKBKB:NLRC5 [endoplasmic reticulum membrane] + 3 ubiquitin [cytosol] => CHUK [cytosol] + IKBKB [cytosol] + K63polyUb-NLRC5 [cytosol]
Enzyme or catalyst: TRAF2, TRAF6 [cytosol], ubiquitin-protein transferase activity (EC 6.3.2.19)
Where:
  TRAF2, TRAF6 = any of TRAF2, TRAF6
Evidence (PubMed): 20434986, 26620909
Followed by: step 1

(4) LRRC14 binds IKBKB and CHUK
Leucine-rich repeat-containing protein 14 (LRRC14) binds to the helix-loop-helix (HLH) domain of IKBKB (Wu C et al. 2016). This binding blocks IKBKB interaction with IKBKG (NEMO) disrupting IκB kinase (IKK) complex formation and NF-kappa-B activation (Wu C et al. 2016).
Reaction: LRRC14 + CHUK + IKBKB => CHUK:IKBKB:LRRC14
Compartment: cytosol
Where:
  CHUK:IKBKB:LRRC14 = complex of LRRC14, CHUK, IKBKB
Evidence (PubMed): 27426725

(5) TP53 binds the IKBIP gene promoter
Inhibitor of nuclear factor kappa-B kinase-interacting protein (IKBIP, also known as IKIP) is located on the chromosome 12, within 0.5 kbp upstream of the apoptotic protease-activating factor 1 (APAF1) (Hofer-Warbinek R et al. 2004). IKBIP and APAF1 share a common promoter which coordinates expression of two genes in opposite directions. Expression of APAF1 was shown to be regulated by transcription factor TP53 (p53) which binds to the p53 response element in the promoter of the APAF1 gene (Robles AI et al. 2001; Fortin A et al. 2001). Like APAF1, expression of IKBIP is also regulated by TP53 (Hofer-Warbinek R et al. 2004).
This Reactome event shows binding of TP53 to the p53 response element in the promoter region of the IKBIP/APAF1 genes.
Reaction: IKBIP gene + p-S15,S20-TP53 Tetramer => p-S15,S20-TP53 Tetramer:IKBIP Gene
Compartment: nucleoplasm
Where:
  p-S15,S20-TP53 Tetramer = complex of 4 p-S15,S20-TP53
  p-S15,S20-TP53: with O-phospho-L-serine at 20, O-phospho-L-serine at 15
  p-S15,S20-TP53 Tetramer:IKBIP Gene = complex of IKBIP gene, p-S15,S20-TP53 Tetramer
Evidence (PubMed): 11559530, 15389287, 11591730
Follows, from another pathway: CHEK2 phosphorylates TP53 (in Stabilization of p53); CHEK1 phosphorylates TP53 (in G2/M DNA damage checkpoint); PLK3 phosphorylates TP53 (in Regulation of TP53 Activity through Phosphorylation)
Followed by: step 6

(6) TP53 stimulates IKBIP gene expression
Inhibitor of nuclear factor kappa-B kinase-interacting protein (IKBIP or IKIP) and apoptotic protease-activating factor 1 (APAF1) share a common promoter which coordinates expression of two genes in opposite directions (Hofer-Warbinek R et al. 2004). Expression of APAF1 was shown to be regulated by transcription factor TP53 (p53) which binds to the p53 response element in the promoter of the APAF1 gene (Robles et al. 2001; Fortin A et al. 2001). Like APAF1, expression of endogenous IKBIP was enhanced in human umbilical vein endothelial cells (HUVECs) following X-irradiation. Irradiated cells are known to accumulate TP53, which mediates the response to radiation. Overexpression of TP53 in human embryonic kidney (HEK293) cells increased IKBIP1 protein levels in a dose-dependent manner (Hofer-Warbinek R et al. 2004). Further, knockdown of TP53 by siRNA significantly reduced the level of endogenous IKBIP protein in X-irradiated human osteogenic sarcoma cell lines (U-2 OS). These data suggest that the expression of IKBIP is regulated by TP53. Northern blot analysis using an IKBIP1-specific cDNA probe showed expression of IKBIP in the human lung, kidney, spleen, thymus and skeletal muscle. Fluorescence microscopy analysis revealed that IKBIP localizes to the endoplasmic reticulum (Hofer-Warbinek R et al. 2004; Wu H et al. 2020). Overexpression of IKBIP was found to promote cell death in HUVECs and U-2 OS cells (Hofer-Warbinek R et al. 2004). In addition, IKBIP negatively regulated TLR-induced activation of the transcription factor NF-kappa-B in human and mouse cells (Wu H et al. 2020).
Reaction: IKBIP gene [nucleoplasm] => IKBIP [endoplasmic reticulum membrane]
Activated by: p-S15,S20-TP53 Tetramer:IKBIP Gene [nucleoplasm] (active unit: p-S15,S20-TP53 Tetramer)
Evidence (PubMed): 11559530, 15389287, 31826938, 11591730
Followed by: step 7

(7) IKBIP binds IKBKB and CHUK
The I-kappa-B-kinase (IKK) complex consists of two catalytic subunits, IKBKA (KKα or CHUK) and IKBKB (IKKβ), associated with a regulatory subunit IKBKG (NEMO). Yeast two-hybrid screening identified inhibitor of nuclear factor kappa-B kinase-interacting protein (IKBIP or IKIP) as an IKBKB-binding protein (Hofer-Warbinek R et al. 2004). IKBIP was found to downregulate NF-kappa-B activation and induction of proinflammatory cytokines in human and mouse myeloid cells in response to Toll-like receptor (TLR) ligands (Wu H et al. 2020). In addition, IKBIP deficiency resulted in prolonged phosphorylation of IKBKB, CHUK and p65, and increased expression of NF-kappaB-responsive genes in myeloid cells after stimulation with LPS, TNF-α, and IL-1β. Moreover, IKBIP co-immunoprecipitated with IKBKA (CHUK) and IKBKB subunits, but not with IKBKG, upon co-expression of tagged proteins in human embryonic kidney HEK293T cells (Wu H et al. 2020). Mutagenesis analysis revealed that the N-terminal region of IKBIP interacts with leucine zipper (LZ) and helix-loop-helix (HLH) domains of IKBKB. Confocal microscopy showed that IKBKB colocalizes with IKBIP in the endoplasmic reticulum (ER) upon co-expression of tagged proteins in Hela cells (Wu H et al. 2020). These data suggest that IKBIP negatively regulates NF-kappa-B activation via targeting IKBKB and CHUK and inhibiting their phosphorylation (Wu H et al. 2020).
Reaction: CHUK [cytosol] + IKBIP [endoplasmic reticulum membrane] + IKBKB [cytosol] => CHUK:IKBKB:IKBIP [endoplasmic reticulum membrane]
Where:
  CHUK:IKBKB:IKBIP = complex of CHUK, IKBIP, IKBKB
Evidence (PubMed): 15389287, 31826938

(8) CASP8 cleaves N4BP1 at D424, D490
NEDD4-binding protein 1 (N4BP1) limits the activation of NF-kappaB downstream of TICAM1 (TRIF)-independent Toll-like receptor 2 (TLR2), TLR7 or TLR9 signaling pathways, but not upon engagement of TLR3 or TLR4 which utilize the adaptor protein TICAM1 (Shi H et al. 2021; Gitlin AD et al. 2020). TLR3- or TRL4-induced TICAM1-dependent activation of caspase-8 (CASP8) was found to inactivate N4BP1 via the proteolytic cleavage thus promoting NF-kappa-B activation (Gitlin AD et al. 2020; Shi H et al. 2021). Functional studies of N4BP1 mutants expressed in human embryonic kidney 293T (HEK293T) cells suggest that human N4BP1 is cleaved after D424 and/or D490 (Shi H et al. 2021).
Reaction: 2 N4BP1 => cleaved N4BP1
Compartment: cytosol
Enzyme or catalyst: active caspase-8, cysteine-type peptidase activity (EC 3.4)
Where:
  cleaved N4BP1 = any of N4BP1(1-424), N4BP1(1-490)
  active caspase-8 = complex of 2 Caspase-8 dimer
  Caspase-8 dimer = complex of CASP8(385-479), CASP8(217-374)
Evidence (PubMed): 33654074, 32971525
Follows, from another pathway: Caspase-8 processing within TLR3 complex (in TLR3-mediated TICAM1-dependent programmed cell death); Caspase-8 processing within TLR4 complex (in TRIF-mediated programmed cell death)

(9) USP18 binds IKBKG within IKK complex
Expression of ubiquitin-specific protease 18 (USP18) is induced by various Toll-like receptor (TLR) ligands in human monocytes and macrophages (Yang Z et al. 2015). A nuclear factor kappa B (NF-kappa-B, NF-κB) luciferase reporter gene assay showed that expression of tagged USP18 negatively regulates TLR-mediated activation of NF-kappa B in human embryonic kidney HEK293T cells. USP18 also inhibited the degradation of endogenous IκBα protein in HEK293T cells (Yang Z et al. 2015). Further, knockdown of USP18 by USP18-specific small interfering RNAs (siRNA) enhanced NF-kappaB activity in LPS- stimulated human monocyte-like THP-1 cells (Yang Z et al. 2015). Co-immunoprecipitation and immunoblot analysis revealed that USP18 targets the regulatory subunit IKBKG (NEMO) of the IKK (CHUK:IKBKB:IKBKG) complex upon co-expression of tagged proteins in HEK293T cells. Mutagenesis analysis using HEK293T cells showed that USP18 directly binds to the UBAN motif of IKBKG inhibiting K63-linked ubiquitination of IKBKG by masking the ubiquitination sites at K325 and K326 (Yang Z et al. 2015). In addition, USP18 targets the TAK1-TAB1 complex and cleaves the K63-linked polyubiquitin chains of TAK1 in a protease-dependent manner (Liu X et al. 2013; Yang Z et al. 2015). These data suggest that USP18 functions as a negative regulator of NF-kappa-B activation.
This Reactome events shows USP18 binding to IKBKG within the IKK (CHUK:IKBKB:IKBKG) complex.
Reaction: USP18 + CHUK:IKBKB:IKBKG => USP18:IKK complex
Compartment: cytosol
Where:
  CHUK:IKBKB:IKBKG = complex of CHUK, IKBKG, IKBKB
  USP18:IKK complex = complex of USP18, CHUK:IKBKB:IKBKG
Evidence (PubMed): 23825189, 26240016

(10) NLRX1 binds CHUK:IKBKB:IKBKG
Nucleotide binding oligomerization domain (NOD)-like receptor (NLR) family member X1 (NLRX1) has been implicated in regulation of the Toll-like receptor (TLR)-mediated nuclear factor kappa-B (NF-kappa-B) signaling pathway. NLRX1 deficiency enhanced phosphorylation of catalytic subunits (CHUK and IKBKB) of the IkB kinase (IKK) complex and NF-kappa-B activation and led to elevated production of inflammatory cytokines in mouse cells in response to bacterial lipopolysaccharide (LPS, a TLR4 ligand) (Allen IC et al. 2011; Xia X et al. 2011; Ma D et al. 2019). NLRX1-knockdown mice showed enhanced susceptibility to LPS-induced septic shock thus further confirming that NLRX1 functions as a negative regulator of TLR signaling in vivo (Xia X et al. 2011). NLRX1 was shown to interact with TRAF6 (Allen et al. 2011; Xia X et al. 2011) and the IKK complex (CHUK:IKBKB:IKBKG) (Xia X et al. 2011) in human and mouse cells. Specifically, in unstimulated cells, NLRX1 was shown to associate with TRAF6 (Xia X et al. 2011). Upon stimulation with LPS, NLRX1 is thought to undergo K63-linked polyubiquitination. Although TRAF6 possesses E3 ubiquitin ligase activity, the TRAF6 deficiency did not affect NLRX1 ubiquitination in mouse embryonic fibroblast (MEF) (Xia X et al. 2011). Further studies are required to identify E3 ubiquitin ligase which is responsible for the ubiquitination of NLRX1. Ubiquitinated NLRX1 then binds to the IKK complex, blocking phosphorylation of the catalytic subunits CHUK (IKBKA) and IKBKB (Xia X et al. 2011). Mutagenesis studies showed that the C-terminal leucine-rich repeat (LRR) domain of NLRX1 binds to the kinase domain of IKBKB (Xia X et al. 2011).
The regulatory effects of NLRX1 are highly cell type specific (reviewed in Fekete T et al. 2021). As a regulator of inflammation, NLRX1 has been implicated in the pathology of diverse diseases (reviewed in Pickering RJ & Booty LM 2021).
This Reactome event shows interaction between NLRX1 and the IKK complex.
Reaction: CHUK:IKBKB:IKBKG + K63polyUb-NLRX1 => CHUK:IKBKB:IKBKG:K63polyUb-NLRX1
Compartment: cytosol
Where:
  K63polyUb-NLRX1: with ubiquitinylated lysine
  CHUK:IKBKB:IKBKG:K63polyUb-NLRX1 = complex of CHUK:IKBKB:IKBKG, K63polyUb-NLRX1
Evidence (PubMed): 21703540, 33314068, 21703539, 33525671, 30861394
Follows, from another pathway: Activated TAK1 mediates phosphorylation of the IKK Complex (in SARS-CoV-2 activates/modulates innate and adaptive immune responses)

(11) N4BP1 binds IKBKG
NEDD4-binding protein 1 (N4BP1) negatively regulates Toll-like receptor (TLR)-induced activation of NF-kappaB and cytokine production in human and mouse cells (Shi H et al. 2021; Gitlin AD et al. 2020). N4BP1 was found to target IKBKG (NEMO, IKKg), the regulatory subunit of the IkB kinase (IKK) complex, which is essential for NF-kappa-B activation. N4BP1 co-immunoprecipitated with IKBKG (NEMO) upon co-expression of tagged proteins in human embryonic kidney 293T (HEK293T) cells (Shi H et al. 2021). The interaction between endogenous N4BP1 and IKBKG was also detected in mouse peritoneal macrophages (Shi H et al. 2021). Linear and K63-linked polyubiquitin chains promoted the interaction between N4BP1 and IKBKG. Binding of N4BP1 to IKBKG is thought to block homooligomerization of IKBKG thereby leading to destabilization of the IKK complex (Shi H et al. 2021). In addition, N4BP1 deficiency in mice and mouse cells increased the production of select NF-kappa-B-dependent cytokines via TICAM1 (TRIF)-independent TLR2, TLR7 or TLR9 signaling pathways, but not upon engagement of TLR3 or TLR4 which utilize the adaptor protein TICAM1 (Shi H et al. 2021; Gitlin AD et al. 2020). Similar results were observed in human monocytic THP-1 cells (Shi H et al. 2021). Further, TLR3- or TRL4-induced TICAM1-dependent activation of caspase-8 (CASP8) was found to inactivate N4BP1 via the proteolytic cleavage thus promoting NF-kappa-B activation (Gitlin AD et al. 2020; Shi H et al. 2021). Downregulation of N4BP1 was not observed in TICAM-1-deficient mouse macrophages treated with LPS (Shi H et al. 2021). These data suggest that N4BP1 limits TICAM1-independent TLR-induced NF-kappa-B activation by blocking the function of the IKK complex, while TICAM1-dependent TLR signaling leads to CASP8-mediated inactivation of N4BP1(Shi H et al. 2021; Gitlin AD et al. 2020).
Reaction: N4BP1 + IKBKG => NEMO:N4BP1
Compartment: cytosol
Inhibitors (-): active caspase-8
Where:
  NEMO:N4BP1 = complex of N4BP1, IKBKG
Evidence (PubMed): 33654074, 32971525

Members (18): CASP8, CHUK, IKBIP, IKBKB, IKBKG, LRRC14, N4BP1, NLRC5, NLRX1, RPS27A, TP53, TRAF2, TRAF6, UBA52, UBB, UBC, USP14, USP18